A compound

Properties:
- Formula: C22H24O4
- Exact mass: 352.1675
- Mol weight: 352.4236

This compound is 2,2-Dimethyl-3-(4-methoxyphenyl)-4-ethyl-2H-1-benzopyran-7-ol acetate.
KEGG compound C15055

Cross-references:
- PubChem: 17396052
- ChEBI: 79575
- NIKKAJI: J2.791.776C
